Compound: 6alpha-Fluoro-17beta-hydroxyandrost-4-en-3-one propionate
KEGG compound C15321
Also called: 6alpha-Fluorotestosterone propionate

[Properties]
  Formula: C22H31FO3
  Exact mass: 362.2257
  Mol weight: 362.48

[Cross-references]
  PubChem: 17396318
  ChEBI: 79823
  NIKKAJI: J2.793.867A
